PTGDR2 (G protein-coupled receptor 44)
Signalling relations curated in SPIKE. Organism: Homo sapiens.

- Member of: Rhodopsin-gamma (family)